MFS;SLC;SLC2
Organism: Homo sapiens
Source: Surfaceome, subclasses

Members (14):
SLC2A1, SLC2A10, SLC2A11, SLC2A12, SLC2A13, SLC2A14, SLC2A2, SLC2A3, SLC2A4, SLC2A5, SLC2A6, SLC2A7, SLC2A8, SLC2A9